Canonical Wnt signalling pathway with osteokine and pro-inflammatory marker inhibitors
Effects of endurance exercise and dietary protein intake on osteokine, bone turnover, and inflammatory markers in endurance runners: A narrative review. Sofia Valente Ferreira, et al. Bone Rep. 2025 Jun;25(NA). PMC12141845, F1

Canonical Wnt signalling pathway with osteokine and pro-inflammatory marker inhibitors. Note. Typically, Wnt proteins bind to their co-receptor complex (Frizzled and low-density lipoprotein receptor-related protein (LRP) 5/6), this triggers a cascade of events resulting in osteoblast differentiation and increased OPG and decreased RANKL. Dickkopf (Dkk-1) and sclerostin (SOST) inhibit this pathway by binding to LRP5/6. Pro-inflammatory markers tumor necrosis factor alpha (TNFα) and interleukin (IL)-1β upregulate Dkk-1 and sclerostin, and IL-6 upregulates Dkk-1. Together, these pro-inflammatory markers inhibit the canonical Wnt signalling pathway via their effects on Dkk-1 and sclerostin, with the downstream effect inhibiting osteoblast differentiation and bone formation. Adapted from Cici D, Corrado A, Rotondo C, Cantatore FP. Wnt signalling and biological therapy in rheumatoid arthritis and spondyloarthritis. International journal of molecular sciences. 2019;20(22):5552 (Cici et al., 2019)

Automatic matches of the figure's words to Homo sapiens gene names (unchecked): SOST, LRP5, LRP6
